VDAC1 (Homo sapiens): relations recorded in Comparative Toxicogenomics Database
Pathway Commons computed the links between genes from records about chemicals. Many just mean that two genes share a chemical or a treatment in the cited papers.

VDAC1 catalyses a step that precedes the step catalysed by F2 [PMID 2030746, 22858589, 35288162]; GJA1 [PMID 17687502, 22858589]; IL1B [PMID 32546528]; INS [PMID 22858589]; OAS1 [PMID 3753689, 15732009, 22858589]; PANX1 [PMID 19213873, 22858589].
VDAC1 changes the state of ATP5PF [PMID 15949477, 32546528]; BCL2 [PMID 17136320, 32546528]; BID [PMID 19464277, 23660334, 32546528]; CASP3 [PMID 19464277, 23660334, 26884717, 32546528]; IL2 [PMID 22429591, 32546528]; MMP2 [PMID 11929863, 17561096, 32546528]; PARP1 [PMID 24100277, 32546528]; PRNP [PMID 19697239, 32546528]; PTK2 [PMID 16124896, 17888894, 19464277, 22440610, 22710416, 23660334 and 2 more]; TP53 [PMID 17136320, 22886373, 32546528].
VDAC1 controls consumption of ethanol [PMID 32546528].
VDAC1 controls expression of CASP3 [PMID 30136359]; CASP7 [PMID 30136359]; HK2 [PMID 30136359].
VDAC1 controls production of ATP [PMID 22858589]; reactive oxygen species [PMID 32546528].
VDAC1 has its expression controlled by ATG5 [PMID 29938581]; INS [PMID 28628672]; NOG [PMID 27188386]; PINK1 [PMID 30707903]; SIRT1 [PMID 28456571]; TGFB1 [PMID 20864298]; TNFSF10.
VDAC1 has its state changed by ABCC1 [PMID 12018890, 17374990, 20937774, 23052202]; AHCY [PMID 18487201, 33751715]; AKR1C3 [PMID 20937774, 21910479, 28343033]; AKR7A2 [PMID 20937774, 21910479, 28343033]; ALB [PMID 11961005, 20937774, 28343033]; ALOX5 [PMID 10698703, 20937774, 28343033]; AOC3 [PMID 16081681, 20937774, 28343033]; APP [PMID 12192006, 20937774, 24276282, 28343033]; AQP9 [PMID 15336539, 16968895, 17374990, 19100828, 20937774, 23563754 and 1 more]; ATP7A [PMID 20937774, 28343033, 29058724]; CAT [PMID 7491977, 9825118, 11297530, 11641398, 18930813, 19231354 and 8 more]; CSF2 [PMID 20937774, 28343033, 37871686]; CSF3 [PMID 17374990, 20937774, 22940758]; CYP1A1 [PMID 20937774, 25061110, 28343033]; CYP1A2 [PMID 20937774, 25061110, 28343033]; CYP2C9 [PMID 20937774, 25061110, 28343033]; CYP2D6 [PMID 20937774, 25061110, 28343033]; CYP2E1 [PMID 20937774, 25061110, 28343033]; CYP3A4 [PMID 20937774, 25061110, 28343033]; CYP4A11 [PMID 20937774, 25061110, 28343033]; DCXR [PMID 20937774, 28343033, 28595002]; DDC [PMID 11445284, 33751715]; GH1 [PMID 17311540, 17324600, 33751715]; GPX1 [PMID 8824885, 20937774, 28343033]; HTN3 [PMID 18975018, 20937774, 28343033].
VDAC1 has its state changed by IAPP [PMID 20937774, 23793354, 28343033]; IFNG [PMID 20937774, 24518246, 28343033]; IGF1 [PMID 20937774, 22843358, 28343033]; IL13 [PMID 20937774, 24518246, 28343033]; IL1B [PMID 10802230, 20937774, 28343033]; INS [PMID 20937774, 22031853, 28343033]; MTHFR [PMID 7647779, 19646848, 33751715]; NQO1 [PMID 9343371, 15044633, 20937774, 28343033]; POR [PMID 20561902, 20937774, 21215309, 25061110, 27558805, 28343033 and 1 more]; PRDX1 [PMID 20937774, 28343033]; PRKCD [PMID 20937774, 25523949, 28343033]; PRNP [PMID 17112476, 20937774, 28343033]; SIRT6 [PMID 20937774, 28343033, 36356655]; SLC2A1 [PMID 17064664, 17374990, 20937774]; SLC45A4 [PMID 20937774, 28343033, 29058724]; SNCA [PMID 20937774, 28343033]; SOD1 [PMID 8824885, 20937774, 28343033]; SOD2 [PMID 10464329, 11297530, 12538496, 16162655, 16910777, 18930813 and 6 more]; TNF [PMID 7534305, 9374527, 10802230, 12723939, 19608869, 20937774 and 2 more]; VEGFA [PMID 20937774, 28343033, 31162603].
VDAC1 is affected by 17alpha-ethynylestradiol [PMID 17942748, 18936297]; 2,2',4,4'-Tetrabromodiphenyl ether [PMID 30714368]; 3-isobutyl-1-methyl-7H-xanthine [PMID 28628672]; 4,4'-diisothiocyano-trans-stilbene-2,2'-disulfonic acid [PMID 28343033]; 4,4'-sulfonyldiphenol [PMID 34186270]; Aflatoxin B2 alpha [PMID 30157460]; Arsenic Trioxide [PMID 17374990, 20937774, 22285227]; Bisphenol B [PMID 34186270]; Erythropoietin [PMID 28456571]; FR900359 [PMID 37730182]; N(alpha)-methyl-L-tryptophan [PMID 31054353]; N-acetyl-L-cysteine [PMID 22858589, 23711929, 28343033]; N-methyl-4-phenylpyridinium [PMID 12710931, 24675778]; antimycin A [PMID 33512557]; asiatic acid [PMID 18802751]; azoxystrobin [PMID 33512557]; benzo[a]pyrene [PMID 27901495]; betulinic acid [PMID 30136359]; bisphenol A [PMID 31601247, 34186270, 36858637, 37567409]; bisphenol F [PMID 28628672, 34186270]; bortezomib [PMID 20977926]; cadmium atom [PMID 16440303]; cadmium dichloride [PMID 16440303, 36731763, 37385403]; caffeine [PMID 31195006]; cannabidiol [PMID 27714895].
VDAC1 is affected by carnosic acid [PMID 30707903]; chloropicrin [PMID 26352163]; chromium(6+) [PMID 22858589, 23057315]; cisplatin [PMID 27594783]; clozapine [PMID 34122009]; coumestrol [PMID 19167446]; curcumin [PMID 28343033]; dexamethasone [PMID 28628672]; diallyl trisulfide [PMID 16344271]; dopamine [PMID 24675778]; dorsomorphin [PMID 27188386]; doxorubicin [PMID 26873546, 28456571, 29729358, 34246718]; efavirenz [PMID 28940366]; emodin [PMID 16045814]; formaldehyde [PMID 23649840]; homocysteine [PMID 33751715]; hydrogen peroxide [PMID 18802751, 20937774, 28343033, 34581912]; indometacin [PMID 28628672]; ivermectin [PMID 32959892]; lead diacetate [PMID 19822599, 20797405]; melittin [PMID 34375656]; menadione [PMID 20044591]; methyl methanesulfonate [PMID 23649840]; methylmercury compound [PMID 35396826]; ochratoxin A [PMID 34748853].
VDAC1 is affected by oxidopamine [PMID 30707903]; quercetin [PMID 17292933]; ribonucleotide; rotenone [PMID 18802751, 28532211, 35544339]; sarin [PMID 19522546]; sertraline; thapsigargin [PMID 22378314]; trichostatin A [PMID 26272509, 27188386]; tunicamycin [PMID 22378314]; valproic acid [PMID 19101580, 23665938, 29154799].
VDAC1 is in a complex with BAX; BCL2; HK2; HSPA9.